Text mining of the figure suggests these Homo sapiens genes: CDH1, PCBP1, RAF1, ILK, DLC1, BAD, CCND1
Text mining of the figure suggests these Mus musculus genes: Cdh1, Pcbp1, Raf1, Ilk, Dlc1, Bad, Ccnd1

Caption: PAKs activated by extracellular signals participate in various signaling networks. PAK activate the mitogen-activated protein kinase (MAPK) pathway by phosphorylating Raf1 in addition to nuclear factor κB (NFκB). PAKs also phosphorylates a number of regulators of the cytoskeleton such as myosin light chain kinase (MLCK), LIM domain kinase (LIMK), filamin A, integrin linked kinase (ILK), merlin, Arpc1b, tubulin co-factor B (TCoB) and stathmin (OP18). In addition, PAKs regulate survival and apoptotic pathways through phosphorylation of its effectors such as dynein light chain 1 (DLC1), BimL and the pro-apoptotic protein BAD. On translocation to the nucleus, PAK directly affect gene transcription. Several transcription factors and transcriptional co-regulators such as FKHR, SHARP, C-terminal binding protein 1 (CTBP1) and Snail homologue 1 (SNAI1) are substrates to PAK1. PAK1 co-ordinates transcription, splicing and translation by phosphorylating Poly C-binding protein 1 (PCBP 1). PAKs also regulate cell cycle progression through phosphorylation of histone H3, Aurora A and polo like kinase 1(PlK1).
Paper: PAK Signaling in Oncogenesis. Poonam R. Molli, et al. Oncogene. 2009 Jul 16;28(28):2545-2555. PMC2731678, F3
Pathway figure: PAK Signaling in Oncogenesis
